Bag2: innate immunity interactions
Curated in InnateDB. Organism: Mus musculus.

- Eed interacts with Bag2 (physical association). coimmunoprecipitation, stem cell, embryo, PMID 24457600; affinity chromatography technology, PMID 24457600